Genes mapped to the IL-6 pathway by IPA Software
Genome-wide analysis of DNA methylation in UVB- and DMBA/TPA-induced mouse skin cancer models. Anne Yuqing Yang, et al. Life Sci. ;113(1-2):45-54. PMC5897904, Figure 2

(A) Genes mapped to the IL-6 pathway by IPA Software. Red, increased methylation; green, decreased methylation; UVB irradiated vs. control. (B) List of genes mapped to the IL-6 pathway by IPA.

Candidate Homo sapiens genes, from OCR of the figure and alias matching: TRAF2, TAB1, MAPKAPK2, FOS, SRF, CRP
